A KEGG ortholog group

This ortholog is protein BEX1/2.
KEGG ortholog K28468
Symbol: BEX1_2

[Genes in model organisms]
- Homo sapiens (human): BEX1, BEX2
